Ortholog: general transcriptional corepressor TUP1
KEGG ortholog K06666
Symbol: TUP1

## Pathways
  MAPK signaling pathway - yeast (map04011)
  Cell cycle - yeast (map04111)

## Functional classification
  KEGG Orthology (KO) > Brite Hierarchies > Protein families: genetic information processing > Transcription machinery
  Transcription machinery > Eukaryotic type > RNA polymerase II system > Other transcription-related factors > Others

## Genes in model organisms
  Saccharomyces cerevisiae (budding yeast): TUP1
  Schizosaccharomyces pombe (fission yeast): tup11, tup12

## Cross-references
  COG: COG2319

## References
  Mennella TA et al. Recruitment of Tup1-Ssn6 by yeast hypoxic genes and chromatin-independent exclusion of TATA binding protein. Eukaryot Cell 2:1288-303 (2003) doi:10.1128/EC.2.6.1288-1303.2003
